MNXR159757: Sodium-driven chloride bicarbonate exchanger

Reaction: hydrogencarbonate (MNXM1094693) [side 1] + Na(+) (MNXM27) [side 1] + chloride (MNXM735978) [side 2] = hydrogencarbonate (MNXM1094693) [side 2] + Na(+) (MNXM27) [side 2] + chloride (MNXM735978) [side 1]
Mass and charge balanced. Transport between compartments.
Compounds:
- hydrogencarbonate (MNXM1094693; chebi:17544), CHO3, charge -1, SMILES [H]OC(=O)[O-]
- Na(+) (MNXM27; chebi:29101), Na, charge 1, SMILES [Na+]
- chloride (MNXM735978; chebi:17996), Cl, charge -1, SMILES [Cl-]

The same reaction in each source database:
- BiGG NAHCO3CLt_e (Sodium-driven chloride bicarbonate exchanger): Bicarbonate [cytosol] + Sodium [cytosol] + Chloride [extracellular] = Chloride [cytosol] + Sodium [extracellular] + Bicarbonate [extracellular]
